Organism: Homo sapiens

Regulation collected from pathway and interaction resources:
AR (Androgen receptor) regulates transcription of [this gene product] [HTRIdb; PMID 20610535]

Intercellular roles and location: adhesion, cell adhesion, ecm, intracellular, plasma membrane, secreted

Target: TCTN1
Identifier: Q2MV58
Protein name: Tectonic-1